A drug

Properties:
- Formula: C19H25NOS
- Exact mass: 315.1657
- Mol weight: 315.47

Efficacy:
- Antiparkinsonian, Dopamine D2 receptor agonist

Diseases:
- Parkinson disease
- Restless legs syndrome

Targets:
- DRD2

Pathways of the targets:
- Neuroactive ligand-receptor interaction (hsa04080)
- Dopaminergic synapse (hsa04728)
- Parkinson disease (hsa05012)

Class:
- Neuropsychiatric agent
- DG01472  Dopamine agonist
- DG01468  Dopamine D2-receptor agonist
- DG01967  Antiparkinson agent

The drug described above: Rotigotine (JAN/USAN/INN)
KEGG drug D05768
Also called: Neupro (TN)

Classification:
- Anatomical Therapeutic Chemical (ATC) classification > N NERVOUS SYSTEM > N04 ANTI-PARKINSON DRUGS > N04B DOPAMINERGIC AGENTS > N04BC Dopamine agonists > N04BC09 Rotigotine
- USP drug classification > Antiparkinson Agents > Dopamine Agonists > Rotigotine
- Therapeutic category of drugs in Japan > 1  Agents affecting nervous system and sensory organs > 11  Agents affecting central nervous system > 116  Antiparkinsonian agents > 1169  Others
- Therapeutic category of drugs in Japan > 1  Agents affecting nervous system and sensory organs > 11  Agents affecting central nervous system > 119  Miscellaneous > 1190  Miscellaneous
- Drug groups > Neuropsychiatric agent > DG01472  Dopamine agonist > DG01468  Dopamine D2-receptor agonist
- Drug groups > Neuropsychiatric agent > DG01967  Antiparkinson agent
- Target-based classification of drugs > G Protein-coupled receptors > Rhodopsin family > Dopamine > DRD2
- New drug approvals in the USA [br08319.html] > New molecular entities and new therapeutic biological products
- New drug approvals in Europe [br08329.html] > European public assessment reports (EPAR) authorised medicine
- New drug approvals in Japan [br08318.html] > Drugs with new active ingredients
- New drug approvals in the USA, Europe and Japan [br08328.html] > Approval dates by FDA, EMA and PMDA

Comment:
- Treatment of early and advanced Parkinson's disease and restless legs syndrome
- Therapeutic category: 1169 1190
- ATC code: N04BC09
- Product: D05768<JP/US>

Cross-references:
- CAS: 99755-59-6
- PubChem: 47207429
- PDB-CCD: R5F[PDBj]
- LigandBox: D05768
- J-GLOBAL: J285.097D
